Malonyl-CoA biosynthesis in Campylobacter jejuni subsp. jejuni serotype O:6 (strain 81116 / NCTC 11828)

Class: Lipid metabolism

Sub-pathway: malonyl-CoA from acetyl-CoA
Step 1 of 1: Acetyl-coenzyme A carboxylase carboxyl transferase subunit alpha, gene accA (C8J_0418), UniProt A8FKN0, EC 2.1.3.15
  N(6)-carboxybiotinyl-L-lysyl-[protein] + acetyl-CoA = N(6)-biotinyl-L-lysyl-[protein] + malonyl-CoA [RHEA:54728]
  Location: Cytoplasm
  Function: Component of the acetyl coenzyme A carboxylase (ACC) complex. First, biotin carboxylase catalyzes the carboxylation of biotin on its carrier protein (BCCP) and then the CO(2) group is transferred by the carboxyltransferase to acetyl-CoA to form malonyl-CoA.
  Evidence for the pathway: by sequence model
